LldR regulon
Burkholderia pseudomallei K96243, RegPrecise 3

Biological process: Lactate utilization
Effector: L-lactate
Regulator family: GntR/Others
Regulator locus tag: BPSS0320
Regulog: LldR - Burkholderia
Regulator type: Transcription factor
Regulation mode: repressor
Size: 5 genes in 2 operons
Method: comparative genomics reconstruction; positions are relative to the first gene's start codon

Regulated operons:
- lldR. Site: AGTTGGTCTGACCACGC at -323 (score 4.3). Genes: lldR (BPSS0320): Lactate-responsive regulator LldR, GntR family.
- lldE-lldF-lldG-lldP. Site: GCGTGGTCAGACCAACT at -142 (score 4). Genes: lldE (BPSS0321): L-lactate dehydrogenase, Fe-S oxidoreductase subunit LldE; lldF (BPSS0322): L-lactate dehydrogenase, Iron-sulfur cluster-binding subunit LldF; lldG (BPSS0323): L-lactate dehydrogenase, subunit LldG; lldP (BPSS0324): L-lactate permease.
